Reaction: NAD+ + Nerol <-> NADH + H+ + cis-Citral (SABIO-RK)
MetaNetX Reaction: MNXR117263
Rhea Reaction: 60673
MetaCyc Reaction: RXN-11969

Arabidopsis thaliana: With NAD(+) or NADP(+) as acceptor (EC 1.1.1), TRI (Q9ZW16). Source: Substrate flexibility and reaction specificity of tropinone reductase-like short-chain dehydrogenases (PMID 24583623).
  - Nerol + NAD+ => H+ + cis-Citral + NADH; recombinant; pH 9.5, 30 °C; concentration(Nerol) 1e-05 to 0.005 M, concentration(NAD+) 0.0002 M, Km(Nerol) 0.0004641 ± 2.92e-05 M, kcat/Km(Nerol) 40 M^-1 s^-1, kcat 0.02 ± 0.0006 s^-1